3 reactions in ModelSEED biochemistry, ordered through shared intermediates.

1. H+ + (CH3)3NO + Menaquinols <=> H2O + (CH3)3N + Menaquinones
  Trimethylamine-N-oxide reductase (menaquinone), rxn26269; EC 1.7.2.3
2. NADH + H+ + Menaquinones <=> NAD + Menaquinols
  RXN0-5388.c, rxn26317; EC 1.6.5.-
3. NADH [inside] + 5 H+ [inside] + Menaquinones [inside] <=> NAD [inside] + 4 H+ [outside] + Menaquinols [inside]
  unnamed reaction, rxn47398

These steps belong to the MetaCyc pathway NADH to trimethylamine N-oxide electron transfer.
Classes: Electron Transfer; Anaerobic Respiration; ; Generation of Precursor Metabolite and Energy